CNPY2 (Homo sapiens): relations recorded in Comparative Toxicogenomics Database
Pathway Commons computed the links between genes from records about chemicals. Many just mean that two genes share a chemical or a treatment in the cited papers.

CNPY2 has its expression controlled by ESR2 [PMID 20884965]; FGF2 [PMID 37664457]; NOG [PMID 27188386]; TGFB1 [PMID 30165855].
CNPY2 is affected by (+)-catechin [PMID 24763279]; 17beta-estradiol [PMID 30165855]; Selenium [PMID 19244175]; Vitamin E [PMID 19244175]; aflatoxin M1 [PMID 30928695]; all-trans-retinoic acid [PMID 17218384]; atrazine [PMID 22378314]; butyric acid [PMID 34581912]; cobalt dichloride [PMID 19320972, 19376846]; copper(II) sulfate [PMID 19549813]; cyclosporin A [PMID 25562108]; deoxynivalenol [PMID 31863870]; dorsomorphin [PMID 27188386]; doxorubicin [PMID 29803840]; entinostat [PMID 26272509, 27188386]; genistein [PMID 20884965]; ivermectin [PMID 32959892]; leflunomide [PMID 28988120]; ouabain [PMID 17268060]; ozone [PMID 35430440]; phenobarbital [PMID 19159669]; temozolomide [PMID 31758290]; thimerosal [PMID 27188386]; trichostatin A [PMID 24935251, 26272509, 27188386]; valproic acid [PMID 17292431, 25979313, 28001369].
CNPY2 is affected by vorinostat [PMID 17593366, 27188386].